Organism: Sulfurimonas denitrificans (strain ATCC 33889 / DSM 1251) (Thiomicrospira denitrificans (strain ATCC 33889 / DSM 1251))

Sub-pathway: D-glycero-alpha-D-manno-heptose 7-phosphate and D-glycero-beta-D-manno-heptose 7-phosphate from sedoheptulose 7-phosphate
Step 1 of 1: Phosphoheptose isomerase, gene gmhA (Suden_0573), UniProt Q30T29, EC 5.3.1.28
  2 D-sedoheptulose 7-phosphate = D-glycero-alpha-D-manno-heptose 7-phosphate + D-glycero-beta-D-manno-heptose 7-phosphate [RHEA:27489]
  Cofactors: Zn(2+)
  Location: Cytoplasm
  Function: Catalyzes the isomerization of sedoheptulose 7-phosphate in D-glycero-D-manno-heptose 7-phosphate.
  Evidence for the pathway: by sequence model

Pathway: D-glycero-D-manno-heptose 7-phosphate biosynthesis (carbohydrate biosynthesis) in Sulfurimonas denitrificans (strain ATCC 33889 / DSM 1251) (Thiomicrospira denitrificans (strain ATCC 33889 / DSM 1251)).
